A KEGG ortholog group

## Diseases
* Hypotrichosis (H00786)
* Marie-Unna hereditary hypotrichosis (H00858)

## Functional classification
* KEGG Orthology (KO) > Not Included in Pathway or Brite > Unclassified: genetic information processing > Translation

Name of this ortholog: protein HRURF
KEGG ortholog K28373
Symbol: HRURF

## Genes in model organisms
* Homo sapiens (human): HRURF
* Rattus norvegicus (rat): Hrurf

## References
* Wen Y et al. Loss-of-function mutations of an inhibitory upstream ORF in the human hairless transcript cause Marie Unna hereditary hypotrichosis. Nat Genet 41:228-33 (2009) doi:10.1038/ng.276
